Tebuconazole: biotransformation pathway (enviPath, EAWAG-SOIL)

From the studies on the route of degradation in soil it can be concluded that tebuconazole is slowly but steadily degraded in soil under aerobic conditions to the final degradation product carbon dioxide. Parallel to mineralisation, bound residues are formed. A total of seven metabolites were identified in the soil extracts along with the parent compound and carbon dioxide. The majority of the metabolites were found only in trace amounts which shows that they occur as short-lived intermediates and that their further transformation is generally faster than their formation from the parent compound. The highest concentrations were found for 1,2,4-triazole (M26) with a maximum of 9 % of the applied test substance under the described conditions, and for HWG-1608-5-enol (M08) with a maximum of 5 %. The chemical nature of the latter metabolite is not absolutely certain. From the spectroscopic evidence it could also have been the corresponding tautomer HWG -608-5-keto (M09). The degradation under anaerobic conditions shows that no additional metabolites in relation to those occurring already under aerobic conditons are formed.